MNXR120118: rRNA pseudouridine synthase

Reaction: a pseudouridine in rRNA (MNXM148843) = a uridine in rRNA (MNXM148853)
Mass and charge balanced.
EC numbers: 5.4.99

The same reaction in each source database:
- MetaCyc RXN-16477 (rRNA pseudouridine synthase): a uridine in rRNA => a pseudouridine in rRNA
